Complement-5-alpha-prime (cpd26750) in ModelSEED biochemistry

Synonyms: a complement C5 alpha' chain

MetaCyc Complement-5-alpha-prime

Formed in:
- Complement-5-alpha <=> Complement-5-alpha-prime + MONOMER-12980 (rxn18095, EC 3.4.21.43)
- H2O + Complement-5-alpha <=> Complement-5-alpha-prime + MONOMER-12980 (rxn41393, EC 3.4.21.43, 3.4.21.47)